MNXR200358: reaction in the MetaNetX namespace

Reaction: an adenylated L-amino acid (MNXM1562943) + an uncharged tRNA (MNXM7850) = AMP (MNXM728294) + a charged tRNA (MNXM735613)
Not balanced or not checked.
Compounds:
- an adenylated L-amino acid (MNXM1562943; metacycM:L-Amino-Acid-Adenylates), C12H16N6O8P*, charge 0, SMILES [*][C@H]([NH3+])C(=O)OP(=O)([O-])OC[C@H]1O[C@@H](N2C=NC3=C(N)N=CN=C32)[C@H](O)[C@@H]1O
- an uncharged tRNA (MNXM7850; metacycM:tRNAs), C28H34N11O21P3*, charge -3, SMILES [*]OP(=O)([O-])OC[C@H]1O[C@@H](N2C=CC(N)=NC2=O)[C@H](O)[C@@H]1OP(=O)([O-])OC[C@H]1O[C@@H](N2C=CC(N)=NC2=O)[C@H](O)[C@@H]1OP(=O)([O-])OC[C@H]1O[C@@H](N2C=NC3=C(N)N=CN=C32)[C@H](O)[C@@H]1O
- AMP (MNXM728294; chebi:456215), C10H12N5O7P, charge -2, SMILES NC1=NC=NC2=C1N=CN2[C@@H]1O[C@H](COP(=O)([O-])[O-])[C@@H](O)[C@H]1O
- a charged tRNA (MNXM735613; metacycM:Charged-tRNAs), C30H37N12O22P3*2, charge -2, SMILES [*]OP(=O)([O-])OC[C@H]1O[C@@H](N2C=CC(N)=NC2=O)[C@H](O)[C@@H]1OP(=O)([O-])OC[C@H]1O[C@@H](N2C=CC(N)=NC2=O)[C@H](O)[C@@H]1OP(=O)([O-])OC[C@H]1O[C@@H](N2C=NC3=C(N)N=CN=C32)[C@H](OC(=O)C([*])[NH3+])[C@@H]1O

The same reaction in each source database:
- MetaCyc RXN-23887: an adenylated L-amino acid + an uncharged tRNA => a charged tRNA + AMP + H+
